MNXR175063: xenobiotic-transporting ATPase

Reaction: H(+) (MNXM1) [side 1] + ADP (MNXM40333) [side 1] + clarithromycin (MNXM731302) [side 2] + phosphate (MNXM9) [side 1] = ATP (MNXM3) [side 1] + clarithromycin (MNXM731302) [side 1] + H2O (WATER) [side 1]
Mass and charge balanced. Transport between compartments.
EC numbers: 3.6.3.44 (Transferred entry: 7.6.2.2)

The same reaction in each source database:
- ModelSEED rxn18760 (xenobiotic-transporting ATPase; 3.6.3.44-RXN.ce.metaexp.CPD-13809_CPD-13809; ATP phosphohydrolase (steroid-exporting); ATP phosphohydrolase (xenobiotic-exporting); MDR protein; P-glycoprotein; PDR protein; multidrug-resistance protein; pleiotropic-drug-resistance protein; steroid-transporting ATPase): H2O [inside] + ATP [inside] + Clarithromycin [inside] = ADP [inside] + Phosphate [inside] + H+ [inside] + Clarithromycin [outside]
